Organism: Acidovorax sp. (strain JS42)

Sub-pathway: AMP from ADP
Step 1 of 1: Adenylate kinase, gene adk (Ajs_2308), UniProt A1W895, EC 2.7.4.3
  AMP + ATP = 2 ADP [RHEA:12973]
  Location: Cytoplasm
  Evidence for the pathway: by sequence model

Sub-pathway: AMP from adenine
Step 1 of 1: Adenine phosphoribosyltransferase, gene apt (Ajs_4134), UniProt A1WDB0, EC 2.4.2.7
  AMP + diphosphate = 5-phospho-alpha-D-ribose 1-diphosphate + adenine [RHEA:16609]
  Location: Cytoplasm
  Evidence for the pathway: by sequence model

Pathway: AMP biosynthesis via salvage pathway (purine metabolism) in Acidovorax sp. (strain JS42).
